MNXR184825: reaction in the MetaNetX namespace

Reaction: CPD-12642 + ACP = a 3-oxoacyl-[acyl-carrier protein] + H2O
Not balanced or not checked.
Compounds:
- CPD-12642 (MNXM507013; seedM:cpd23507), C3H2O3*, charge -1, SMILES [*]C(=O)CC(=O)[O-]
- ACP (MNXM740696; seedM:cpd11493)
- a 3-oxoacyl-[acyl-carrier protein] (MNXM7099; metacycM:B-KETOACYL-ACP), C18H28N3O10PS*3, charge -1, SMILES [*]CC(=O)CC(=O)SCCNC(=O)CCNC(=O)[C@H](O)C(C)(C)COP(=O)([O-])OC[C@H](N[*])C([*])=O
- H2O (WATER; mnx:WATER), H2O, charge 0, SMILES [H]O[H]

The same reaction in each source database:
- ModelSEED rxn42860: H2O + 3-Oxoacyl-[acyl-carrier protein] = H+ + ACP + CPD-12642
